16-hydroxy-5,8,11,14-eicosatetraenoic acid
Rattus norvegicus, Comparative Toxicogenomics Database, MeSH C410424

Effects on cell and tissue processes:
- [ammonium 2,3,3,3-tetrafluoro-2-(heptafluoropropoxy)-propanoate affects lipid metabolic process] which results in decreased abundance of 16-hydroxy-5,8,11,14-eicosatetraenoic acid, in Liver (PMID 38583503)
